Sequestosome 1 (gene SQSTM1, UniProt A7E3V0, BMDBP02299)

Organism: Bos taurus
Type: enzyme
General function: Involved in zinc ion binding

Associated metabolites:
Zinc